Chorismate biosynthesis in Prochlorococcus marinus (strain AS9601)

Class: Metabolic intermediate biosynthesis

Sub-pathway: chorismate from D-erythrose 4-phosphate and phosphoenolpyruvate
Step 2 of 7: 3-dehydroquinate synthase, gene aroB (A9601_07371), UniProt A2BQG2, EC 4.2.3.4
  7-phospho-2-dehydro-3-deoxy-D-arabino-heptonate = 3-dehydroquinate + phosphate [RHEA:21968]
  Cofactors: Co(2+), Zn(2+), NAD(+)
  Location: Cytoplasm
  Function: Catalyzes the conversion of 3-deoxy-D-arabino-heptulosonate 7-phosphate (DAHP) to dehydroquinate (DHQ).
  Evidence for the pathway: by sequence model
Step 3 of 7: 3-dehydroquinate dehydratase, gene aroQ (A9601_04381), UniProt A2BPL5, EC 4.2.1.10
  3-dehydroquinate = 3-dehydroshikimate + H2O [RHEA:21096]
  Evidence for the pathway: by sequence model
Step 4 of 7: Shikimate dehydrogenase (NADP(+)), gene aroE (A9601_19151), UniProt A2BTT7, EC 1.1.1.25
  shikimate + NADP(+) = 3-dehydroshikimate + NADPH + H(+) [RHEA:17737]
  Evidence for the pathway: by sequence model
Step 6 of 7: 3-phosphoshikimate 1-carboxyvinyltransferase, gene aroA (A9601_06691), UniProt A2BQ94, EC 2.5.1.19
  3-phosphoshikimate + phosphoenolpyruvate => 5-O-(1-carboxyvinyl)-3-phosphoshikimate + phosphate [RHEA:21256]
  Location: Cytoplasm
  Evidence for the pathway: by sequence model
Step 7 of 7: Chorismate synthase, gene aroC (A9601_02451), UniProt A2BP22, EC 4.2.3.5
  5-O-(1-carboxyvinyl)-3-phosphoshikimate = chorismate + phosphate [RHEA:21020]
  Cofactors: FMNH2
  Function: Catalyzes the anti-1,4-elimination of the C-3 phosphate and the C-6 proR hydrogen from 5-enolpyruvylshikimate-3-phosphate (EPSP) to yield chorismate, which is the branch point compound that serves as the starting substrate for the three terminal pathways of aromatic amino acid biosynthesis. This reaction introduces a second double bond into the aromatic ring system.
  Evidence for the pathway: by sequence model
